Organism: Proteus mirabilis (strain HI4320)

Sub-pathway: pyridoxine 5'-phosphate from D-erythrose 4-phosphate
Step 1 of 5: D-erythrose-4-phosphate dehydrogenase, gene epd (PMI0241), UniProt B4EUH7, EC 1.2.1.72
  D-erythrose 4-phosphate + NAD(+) + H2O = 4-phospho-D-erythronate + NADH + 2 H(+) [RHEA:12056]
  Location: Cytoplasm
  Evidence for the pathway: by sequence model
Step 2 of 5: Erythronate-4-phosphate dehydrogenase, gene pdxB (PMI1792), UniProt B4EZF9, EC 1.1.1.290
  4-phospho-D-erythronate + NAD(+) = (R)-3-hydroxy-2-oxo-4-phosphooxybutanoate + NADH + H(+) [RHEA:18829]
  Location: Cytoplasm
  Evidence for the pathway: by sequence model
Step 3 of 5: Phosphoserine aminotransferase, gene serC (PMI0711), UniProt B4ET24, EC 2.6.1.52
  O-phospho-L-serine + 2-oxoglutarate = 3-phosphooxypyruvate + L-glutamate [RHEA:14329]
  4-(phosphooxy)-L-threonine + 2-oxoglutarate = (R)-3-hydroxy-2-oxo-4-phosphooxybutanoate + L-glutamate [RHEA:16573]
  Cofactors: pyridoxal 5'-phosphate
  Location: Cytoplasm
  Function: Catalyzes the reversible conversion of 3-phosphohydroxypyruvate to phosphoserine and of 3-hydroxy-2-oxo-4-phosphonooxybutanoate to phosphohydroxythreonine.
  Evidence for the pathway: by sequence model

Pathway: pyridoxine 5'-phosphate biosynthesis (cofactor biosynthesis) in Proteus mirabilis (strain HI4320).
